(GlcNAc)2 (Man)7
KEGG glycan G04980

[Properties]
  Mass: 1559.4
  Composition: (GlcNAc)2 (Man)7

[Cross-references]
  CCSD
  GlyTouCan: G39383KR
  JCGGDB: JCGG-STR011333
